Organism: Homo sapiens

Ligands in cell-cell communication lists:
TAX1BP3 (Tax1-binding protein 3): listed by CellChatDB v2, CellPhoneDB v5, ICELLNET v2, OmniPath ligrecextra; ADGRB signalling; cell-cell contact; Signaling by Thromboxane; ligand-receptor; Adhesion GPCR; PMID 31462748, 21787750
SHANK1 (SH3 and multiple ankyrin repeat domains protein 1): listed by CellTalkDB, LRdb, OmniPath ligrecextra; PMID 26198319, 32196115, 10964907
GIP (Gastric inhibitory polypeptide): listed by Pavlicev 2017

Receptor: ADGRB2
Protein name: Adhesion G protein-coupled receptor B2